Fatty acid biosynthesis in Acetivibrio thermocellus (strain ATCC 27405 / DSM 1237 / JCM 9322 / NBRC 103400 / NCIMB 10682 / NRRL B-4536 / VPI 7372) (Clostridium thermocellum)

Class: Lipid metabolism

Member: Acyl carrier protein, gene acpP (Cthe_0933), UniProt A3DDY8
  Location: Cytoplasm
  Function: Carrier of the growing fatty acid chain in fatty acid biosynthesis.
  Evidence for the pathway: by sequence model
